# Long patch BER
KEGG network element N01436, Homo sapiens
Type: Reference

[Definition]
POLB == (POLD,POLE) == PCNA == RFC -> PCNA+FEN1 -> PCNA+LIG1

[Steps]
1. POLB forms a complex with (POLD,POLE) ((POLD1+POLD2+POLD3+POLD4), (POLE+POLE2+POLE3+POLE4)).
2. (POLD,POLE) forms a complex with PCNA.
3. PCNA forms a complex with RFC (RFC1+RFC2+RFC3+RFC4+RFC5).
4. RFC activates PCNA+FEN1.
5. PCNA+FEN1 leads to PCNA+LIG1.

[Genes]
  POLB; DNA polymerase beta (GeneID 5423)
  POLD1; DNA polymerase delta 1, catalytic subunit (GeneID 5424)
  POLD2; DNA polymerase delta 2, accessory subunit (GeneID 5425)
  POLD3; DNA polymerase delta 3, accessory subunit (GeneID 10714)
  POLD4; DNA polymerase delta 4, accessory subunit (GeneID 57804)
  POLE; DNA polymerase epsilon, catalytic subunit (GeneID 5426)
  POLE2; DNA polymerase epsilon 2, accessory subunit (GeneID 5427)
  POLE3; DNA polymerase epsilon 3, accessory subunit (GeneID 54107)
  POLE4; DNA polymerase epsilon 4, accessory subunit (GeneID 56655)
  PCNA; proliferating cell nuclear antigen (GeneID 5111)
  RFC1; replication factor C subunit 1 (GeneID 5981)
  RFC2; replication factor C subunit 2 (GeneID 5982)
  RFC3; replication factor C subunit 3 (GeneID 5983)
  RFC4; replication factor C subunit 4 (GeneID 5984)
  RFC5; replication factor C subunit 5 (GeneID 5985)
  FEN1; flap structure-specific endonuclease 1 (GeneID 2237)
  LIG1; DNA ligase 1 (GeneID 3978)

[Network maps]
  Base excision repair (nt06504)

[Pathways]
  Base excision repair (hsa03410)

[References]
  Grundy GJ and Parsons JL. Base excision repair and its implications to cancer therapy. Essays Biochem 64:831-843 (2020) doi:10.1042/EBC20200013
  Hegde ML et al. Early steps in the DNA base excision/single-strand interruption repair pathway in mammalian cells. Cell Res 18:27-47 (2008) doi:10.1038/cr.2008.8
